Automatic matches of the figure's words to Homo sapiens gene names (unchecked): NAMPT, SIRT3, SOD2
Automatic matches of the figure's words to Mus musculus gene names (unchecked): Nampt, Sirt3, Sod2

Caption: NAMPT-enriched EVs confer superior mitochondrial recovery compared to EV-GFP in both in vitro and in vivo models of cisplatin-induced tubular injury. A Schematic representation of the EV engineering process. Human ucMSCs were transduced with a NAMPT-expressing lentiviral vector, leading to transcription and translation of NAMPT and release of NAMPT-enriched EVs through the multivesicular body pathway. B Mechanisms of action in RPTECs. After tubular cell uptake, NAMPT-enriched EVs increase intracellular NAMPT and elevate NAD⁺ levels via the salvage pathway, where NAMPT converts nicotinamide (NAM) into nicotinamide mononucleotide (NMN), which is subsequently converted into NAD⁺. This leads to increased expression and activation of PGC1α, which promotes mitochondrial biogenesis. Furthermore, NAD+-dependent SIRT3 upregulation enhances mitochondrial energy metabolism and antioxidant defenses by stimulating ATP5i and SOD2, ultimately supporting mitochondrial recovery and cellular resilience. Drawings were created using BioRender (https://www.biorender.com/)
Paper: NAMPT overexpression enhances the regenerative potential of mesenchymal stromal cell-derived extracellular vesicles in experimental AKI. Simona Buelli, et al. Stem Cell Res Ther. 2026;17(NA). PMC12998042, F6
Pathway figure: NAMPT-enriched EVs confer superior mitochondrial recovery compared to EV-GFP in both in vitro and in vivo models of cisplatin-induced tubular injury
